Category: Blood
Organism: Homo sapiens
Source: UniProt tissue, tissue

Members (25):
1. AHR, AHSP, APC, ARRDC3, BCL9, BNC2, CCBE1, CD163, COPA, CORIN, CSNK1D, EQTN, HAMP, HTR2B, ITSN1, LEP, PCM1, PRPF3, SFXN1, TMEM183BP, VNN1, VNN2, XIRP2, ZNF185, ZNF687